CCDC197
Organism: Homo sapiens
Identifier: Q8NCU1
Protein name: Uncharacterized protein CCDC197

Regulation collected from pathway and interaction resources:
- FOXP3 (Forkhead box protein P3) regulates transcription of CCDC197 [HTRIdb; PMID 20554955]
- Binding partners, no direction known: C1orf216 [HuRI, IntAct; PMID 25416956, 32296183]; SKA1 [HPRD, SPIKE; PMID 16189514, 17145710]; WASHC3 [HuRI, IntAct; PMID 32296183]

Intercellular roles and location: intracellular